Left side:
- quiannulatene: CHEBI:167518; formula C25H40, charge 0; SMILES CC1=C2C[C@]3(C)CC[C@@H](C(C)C)[C@H]3C[C@@H]2[C@@]23CC[C@@H](C)[C@@H]2CC[C@@]13C
- 3 x reduced [NADPH--hemoprotein reductase]: GENERIC:11964; reactive part FMNH2 (CHEBI:57618)
- 3 x O2 [dioxygen]: CHEBI:15379; formula O2, charge 0; SMILES O=O
Right side:
- quiannulatate: CHEBI:167519; formula C25H37O2, charge -1; SMILES CC1=C2C[C@]3(C(=O)[O-])CC[C@@H](C(C)C)[C@H]3C[C@@H]2[C@@]23CC[C@@H](C)[C@@H]2CC[C@@]13C
- 3 x oxidized [NADPH--hemoprotein reductase]: GENERIC:11965; reactive part FMN (CHEBI:58210)
- 4 x H2O [water]: CHEBI:15377; formula H2O, charge 0; SMILES O
- 4 x H(+) [hydron]: CHEBI:15378; formula H, charge 1; SMILES [H+]
Reaction SMILES (left to right): [H][C@]12C[C@]3([H])[C@H](C(C)C)CC[C@@]3(C)CC1=C(C)[C@]1(C)CC[C@@]3([H])[C@H](C)CC[C@@]213.CC1=C(C)C=C2C(=C1)NC1=C(NC(=O)NC1=O)N2C[C@H](O)[C@H](O)[C@H](O)COP(=O)([O-])[O-].CC1=C(C)C=C2C(=C1)NC1=C(NC(=O)NC1=O)N2C[C@H](O)[C@H](O)[C@H](O)COP(=O)([O-])[O-].CC1=C(C)C=C2C(=C1)NC1=C(NC(=O)NC1=O)N2C[C@H](O)[C@H](O)[C@H](O)COP(=O)([O-])[O-].O=O.O=O.O=O>>[H][C@]12C[C@]3([H])[C@H](C(C)C)CC[C@@]3(C(=O)[O-])CC1=C(C)[C@]1(C)CC[C@@]3([H])[C@H](C)CC[C@@]213.CC1=C(C)C=C2C(=C1)/N=C1/C(=O)[N-]C(=O)N=C1N2C[C@H](O)[C@H](O)[C@H](O)COP(=O)([O-])[O-].CC1=C(C)C=C2C(=C1)/N=C1/C(=O)[N-]C(=O)N=C1N2C[C@H](O)[C@H](O)[C@H](O)COP(=O)([O-])[O-].CC1=C(C)C=C2C(=C1)/N=C1/C(=O)[N-]C(=O)N=C1N2C[C@H](O)[C@H](O)[C@H](O)COP(=O)([O-])[O-].[H]O[H].[H]O[H].[H]O[H].[H]O[H].[H+].[H+].[H+].[H+]
Status: approved, chemically balanced.

Enzymes curated in Swiss-Prot (1 proteins, 1 organisms):
- Emericella variicolor (Aspergillus stellatus): Qnn-P450, Quiannulatic acid synthase (A0A1Y1C7S2; physiological direction left-to-right; experimental; PMID:27447198)

Literature: PMID:27447198

These participants make up RHEA:66868: quiannulatene + 3 reduced [NADPH--hemoprotein reductase] + 3 O2 = quiannulatate + 3 oxidized [NADPH--hemoprotein reductase] + 4 H2O + 4 H(+)
